Curated chemical-gene interactions, Comparative Toxicogenomics Database
Organism: Rattus norvegicus

Interactions in context:
- the compound affects the reaction [Cisplatin results in decreased activity of CYP2E1 protein] (PMID 24882083)
- the compound affects the reaction [Paclitaxel results in decreased activity of CYP2E1 protein] (PMID 24882083)
- the compound promotes the reaction [Cholesterol results in increased expression of CYP7A1 mRNA] (PMID 21535835)
- the compound inhibits the reaction [Diethylnitrosamine results in increased expression of EGFR mRNA] (PMID 37858842)
- [the compound co-treated with Cholesterol] results in decreased expression of HMGCR mRNA (PMID 21535835)
- the compound inhibits the reaction [Cholesterol results in decreased expression of HMOX1 mRNA] (PMID 21535835)
- [the compound co-treated with Cholesterol] results in increased expression of LDLR mRNA (PMID 21535835)
- the compound inhibits the reaction [Cholesterol results in decreased expression of LDLR mRNA] (PMID 21535835)
- the compound inhibits the reaction [Diethylnitrosamine results in increased expression of VEGFA mRNA] (PMID 37858842)
- the compound inhibits the reaction [Streptozocin results in increased expression of VEGFA mRNA] (PMID 17662242)
- the compound inhibits the reaction [Streptozocin results in increased expression of VEGFA protein] (PMID 17662242)
- the compound inhibits the reaction [Diethylnitrosamine results in increased expression of XIAP mRNA] (PMID 37858842)

Compound: turmeric extract (MeSH C012596)
